linopirdine
Oryctolagus cuniculus, Comparative Toxicogenomics Database, MeSH C061017

Effects on cell and tissue processes:
- linopirdine results in increased negative regulation of voltage-gated potassium channel activity involved in atrial cardiac muscle cell action potential repolarization, in Heart, Coronary Vessels, Myocytes, Smooth Muscle (PMID 37786982)
- sertindole promotes the reaction [linopirdine results in increased negative regulation of voltage-gated potassium channel activity involved in atrial cardiac muscle cell action potential repolarization], in Heart, Coronary Vessels, Myocytes, Smooth Muscle (PMID 37786982)
- linopirdine results in decreased voltage-gated potassium channel activity, in Muscle, Smooth, Vascular, Cells, Cultured (PMID 39653067)
- zotepine promotes the reaction [linopirdine results in decreased voltage-gated potassium channel activity], in Muscle, Smooth, Vascular, Cells, Cultured (PMID 39653067)
